Compound: Deacetylcolchicine
KEGG compound C16712
Also called: Trimethylcolchicinic acid methyl ether

Properties:
- Formula: C20H23NO5
- Exact mass: 357.1576
- Mol weight: 357.40

Reactions:
- Demecolcine <=> Deacetylcolchicine (R08452)
- Deacetylcolchicine + Acetyl-CoA <=> Colchicine + CoA (R08453, EC 2.3.1.-)

Pathways:
- Isoquinoline alkaloid biosynthesis (map00950)
- Biosynthesis of alkaloids derived from shikimate pathway (map01063)
- Biosynthesis of secondary metabolites (map01110)

Cross-references:
- CAS: 3476-50-4
- PubChem: 96023236
- ChEBI: 80676
- NIKKAJI: J55.416B
